Ethanol (part 9 of 12)
Rattus norvegicus, Comparative Toxicogenomics Database, MeSH D000431

- diallyl disulfide inhibits the reaction [[Ethanol affects glutathione metabolic process] which results in decreased abundance of Glutathione], in Stomach (PMID 24972622)
- [Dietary Fats co-treated with Ethanol] results in increased glutathione metabolic process, in Hippocampus (PMID 30372842)
- [[Dietary Fats co-treated with Ethanol] results in increased glutathione metabolic process] which results in decreased abundance of Glutathione, in Hippocampus (PMID 30372842)
- epigallocatechin gallate inhibits the reaction [[Ethanol affects glutathione metabolic process] which results in decreased abundance of Glutathione], in Liver (PMID 20020850)
- epigallocatechin gallate inhibits the reaction [[Ethanol affects glutathione metabolic process] which results in decreased abundance of Glutathione], in Plasma (PMID 20020850)
- Ethanol affects glutathione metabolic process, in Myocytes, Cardiac (PMID 24296114)
- Ethanol affects glutathione metabolic process, in Hippocampus (PMID 32360496)
- Ethanol affects glutathione metabolic process, in Hepatocytes (PMID 22486562)
- Ethanol affects glutathione metabolic process, in Stomach (PMID 24972622, 33301711)
- Ethanol affects glutathione metabolic process, in Liver (PMID 20020850, 32894639, 35156864)
- Ethanol affects glutathione metabolic process, in Blood (PMID 36085217)
- Ethanol affects glutathione metabolic process, in Kidney (PMID 36085217)
- Ethanol affects glutathione metabolic process, in Heart (PMID 36085217)
- Ethanol affects glutathione metabolic process, in Brain (PMID 36085217)
- Ethanol affects glutathione metabolic process, in Lung (PMID 36085217)
- Ethanol affects glutathione metabolic process, in Testis (PMID 36085217)
- Ethanol affects glutathione metabolic process, in Plasma (PMID 20020850)
- [Ethanol affects glutathione metabolic process] which results in decreased abundance of Glutathione, in Myocytes, Cardiac (PMID 24296114)
- [Ethanol affects glutathione metabolic process] which results in decreased abundance of Glutathione, in Hippocampus (PMID 32360496)
- [Ethanol affects glutathione metabolic process] which results in decreased abundance of Glutathione, in Hepatocytes (PMID 22486562)
- [Ethanol affects glutathione metabolic process] which results in decreased abundance of Glutathione, in Stomach (PMID 24972622, 33301711)
- [Ethanol affects glutathione metabolic process] which results in decreased abundance of Glutathione, in Liver (PMID 20020850, 35156864, 36085217)
- [Ethanol affects glutathione metabolic process] which results in decreased abundance of Glutathione, in Blood (PMID 36085217)
- [Ethanol affects glutathione metabolic process] which results in decreased abundance of Glutathione, in Kidney (PMID 36085217)
- [Ethanol affects glutathione metabolic process] which results in decreased abundance of Glutathione, in Heart (PMID 36085217)
- [Ethanol affects glutathione metabolic process] which results in decreased abundance of Glutathione, in Brain (PMID 36085217)
- [Ethanol affects glutathione metabolic process] which results in decreased abundance of Glutathione, in Lung (PMID 36085217)
- [Ethanol affects glutathione metabolic process] which results in decreased abundance of Glutathione, in Testis (PMID 36085217)
- [Ethanol affects glutathione metabolic process] which results in decreased abundance of Glutathione, in Plasma (PMID 20020850)
- [Ethanol affects glutathione metabolic process] which results in increased abundance of Glutathione, in Liver (PMID 32894639)
- Ethanol promotes the reaction [[[2,4-dichlorophenoxyacetic acid isooctyl ester results in increased abundance of 2,4-Dichlorophenoxyacetic Acid] which affects glutathione metabolic process] which results in decreased abundance of Glutathione], in Blood (PMID 36085217)
- Ethanol promotes the reaction [[[2,4-dichlorophenoxyacetic acid isooctyl ester results in increased abundance of 2,4-Dichlorophenoxyacetic Acid] which affects glutathione metabolic process] which results in decreased abundance of Glutathione], in Liver (PMID 36085217)
- Ethanol promotes the reaction [[[2,4-dichlorophenoxyacetic acid isooctyl ester results in increased abundance of 2,4-Dichlorophenoxyacetic Acid] which affects glutathione metabolic process] which results in decreased abundance of Glutathione], in Kidney (PMID 36085217)
- Ethanol promotes the reaction [[[2,4-dichlorophenoxyacetic acid isooctyl ester results in increased abundance of 2,4-Dichlorophenoxyacetic Acid] which affects glutathione metabolic process] which results in decreased abundance of Glutathione], in Heart (PMID 36085217)
- Ethanol promotes the reaction [[[2,4-dichlorophenoxyacetic acid isooctyl ester results in increased abundance of 2,4-Dichlorophenoxyacetic Acid] which affects glutathione metabolic process] which results in decreased abundance of Glutathione], in Lung (PMID 36085217)
- Ethanol promotes the reaction [[[2,4-dichlorophenoxyacetic acid isooctyl ester results in increased abundance of 2,4-Dichlorophenoxyacetic Acid] which affects glutathione metabolic process] which results in decreased abundance of Glutathione], in Testis (PMID 36085217)
- Ethanol promotes the reaction [[[Oxygen deficiency co-treated with Blood Glucose deficiency] co-treated with [Oxygen co-treated with Blood Glucose]] affects glutathione metabolic process], in Liver (PMID 26747958)
- Ethanol promotes the reaction [[[[Oxygen deficiency co-treated with Blood Glucose deficiency] co-treated with [Oxygen co-treated with Blood Glucose]] affects glutathione metabolic process] which results in decreased abundance of Glutathione], in Liver (PMID 26747958)
- Ethanol results in increased glutathione metabolic process, in Hippocampus (PMID 30372842)
- Ethanol results in increased glutathione metabolic process, in Gastric Mucosa (PMID 24337826)
- Ethanol results in increased glutathione metabolic process, in Liver (PMID 32151596)
- [Ethanol results in increased glutathione metabolic process] which results in decreased abundance of Glutathione, in Hippocampus (PMID 30372842)
- [Ethanol results in increased glutathione metabolic process] which results in decreased abundance of Glutathione, in Gastric Mucosa (PMID 24337826)
- [Ethanol results in increased glutathione metabolic process] which results in decreased abundance of Glutathione, in Liver (PMID 32151596)
- geraniol inhibits the reaction [Ethanol results in increased glutathione metabolic process], in Gastric Mucosa (PMID 24337826)
- geraniol inhibits the reaction [[Ethanol results in increased glutathione metabolic process] which results in decreased abundance of Glutathione], in Gastric Mucosa (PMID 24337826)
- Hemin inhibits the reaction [[[[Oxygen deficiency co-treated with Blood Glucose deficiency] co-treated with [Oxygen co-treated with Blood Glucose]] co-treated with Ethanol] affects glutathione metabolic process], in Liver (PMID 26747958)
- Hemin inhibits the reaction [[[[[Oxygen deficiency co-treated with Blood Glucose deficiency] co-treated with [Oxygen co-treated with Blood Glucose]] co-treated with Ethanol] affects glutathione metabolic process] which results in decreased abundance of Glutathione], in Liver (PMID 26747958)
- Melatonin inhibits the reaction [[Dietary Fats co-treated with Ethanol] results in increased glutathione metabolic process], in Hippocampus (PMID 30372842)
- Melatonin inhibits the reaction [[[Dietary Fats co-treated with Ethanol] results in increased glutathione metabolic process] which results in decreased abundance of Glutathione], in Hippocampus (PMID 30372842)
- Melatonin inhibits the reaction [Ethanol results in increased glutathione metabolic process], in Hippocampus (PMID 30372842)
- Melatonin inhibits the reaction [[Ethanol results in increased glutathione metabolic process] which results in decreased abundance of Glutathione], in Hippocampus (PMID 30372842)
- myricetin inhibits the reaction [[Ethanol affects glutathione metabolic process] which results in decreased abundance of Glutathione], in Liver (PMID 35156864)
- NG-Nitroarginine Methyl Ester inhibits the reaction [caffeic acid inhibits the reaction [[Ethanol affects glutathione metabolic process] which results in decreased abundance of Glutathione]], in Stomach (PMID 33301711)
- [Niacinamide co-treated with Resveratrol] inhibits the reaction [[[Aflatoxin B1 co-treated with Ethanol] affects glutathione metabolic process] which results in decreased abundance of Glutathione], in Liver (PMID 32894639)
- [[[Oxygen deficiency co-treated with Blood Glucose deficiency] co-treated with [Oxygen co-treated with Blood Glucose]] co-treated with Ethanol] affects glutathione metabolic process, in Liver (PMID 26747958)
- [[[[Oxygen deficiency co-treated with Blood Glucose deficiency] co-treated with [Oxygen co-treated with Blood Glucose]] co-treated with Ethanol] affects glutathione metabolic process] which results in decreased abundance of Glutathione, in Liver (PMID 26747958)
- [[[[Oxygen deficiency co-treated with Blood Glucose deficiency] co-treated with [Oxygen co-treated with Blood Glucose]] co-treated with Ethanol] co-treated with zinc protoporphyrin] affects glutathione metabolic process, in Liver (PMID 26747958)
- [[[[[Oxygen deficiency co-treated with Blood Glucose deficiency] co-treated with [Oxygen co-treated with Blood Glucose]] co-treated with Ethanol] co-treated with zinc protoporphyrin] affects glutathione metabolic process] which results in decreased abundance of Glutathione, in Liver (PMID 26747958)
- p-coumaric acid inhibits the reaction [Ethanol results in increased glutathione metabolic process], in Liver (PMID 32151596)
- p-coumaric acid inhibits the reaction [[Ethanol results in increased glutathione metabolic process] which results in decreased abundance of Glutathione], in Liver (PMID 32151596)
- Plant Extracts inhibits the reaction [Ethanol affects glutathione metabolic process], in Myocytes, Cardiac (PMID 24296114)
- Plant Extracts inhibits the reaction [[Ethanol affects glutathione metabolic process] which results in decreased abundance of Glutathione], in Myocytes, Cardiac (PMID 24296114)
- Resveratrol inhibits the reaction [[[Aflatoxin B1 co-treated with Ethanol] affects glutathione metabolic process] which results in decreased abundance of Glutathione], in Liver (PMID 32894639)
- zinc protoporphyrin promotes the reaction [[[[Oxygen deficiency co-treated with Blood Glucose deficiency] co-treated with [Oxygen co-treated with Blood Glucose]] co-treated with Ethanol] affects glutathione metabolic process], in Liver (PMID 26747958)
- zinc protoporphyrin promotes the reaction [[[[[Oxygen deficiency co-treated with Blood Glucose deficiency] co-treated with [Oxygen co-treated with Blood Glucose]] co-treated with Ethanol] affects glutathione metabolic process] which results in decreased abundance of Glutathione], in Liver (PMID 26747958)
- diallyl disulfide inhibits the reaction [Ethanol results in decreased glutathione peroxidase activity], in Stomach (PMID 24972622)
- epigallocatechin gallate inhibits the reaction [Ethanol results in decreased glutathione peroxidase activity], in Liver (PMID 20020850)
- [Ethanol co-treated with Aflatoxin B1] results in decreased glutathione peroxidase activity, in Liver (PMID 32894639)
- Ethanol promotes the reaction [[manganese chloride results in increased abundance of Manganese] which results in decreased glutathione peroxidase activity], in Cerebellar Cortex, Subcellular Fractions (PMID 33314588)
- Ethanol results in decreased glutathione peroxidase activity, in Liver (PMID 20020850, 24769256, 35156864)
- Ethanol results in decreased glutathione peroxidase activity, in Gastric Mucosa (PMID 9528125)
- Ethanol results in decreased glutathione peroxidase activity, in Hippocampus (PMID 30844427)
- Ethanol results in decreased glutathione peroxidase activity, in Cerebellar Cortex, Subcellular Fractions (PMID 33314588)
- Ethanol results in decreased glutathione peroxidase activity, in Stomach (PMID 24972622)
- [[manganese chloride results in increased abundance of Manganese] which co-treated with Ethanol] results in decreased glutathione peroxidase activity, in Hippocampus (PMID 30844427)
- myricetin inhibits the reaction [Ethanol results in decreased glutathione peroxidase activity], in Liver (PMID 35156864)
- [Niacinamide co-treated with Resveratrol] inhibits the reaction [[Ethanol co-treated with Aflatoxin B1] results in decreased glutathione peroxidase activity], in Liver (PMID 32894639)
- Quercetin inhibits the reaction [Ethanol results in increased glutathione peroxidase activity], in Gastric Mucosa (PMID 9528125)
- Resveratrol inhibits the reaction [[Ethanol co-treated with Aflatoxin B1] results in decreased glutathione peroxidase activity], in Liver (PMID 32894639)
- salvianolic acid B inhibits the reaction [Ethanol results in decreased glutathione peroxidase activity], in Liver (PMID 24769256)
- [Aflatoxin B1 co-treated with Ethanol] results in decreased glutathione transferase activity, in Liver (PMID 32894639)
- Ethanol promotes the reaction [[manganese chloride results in increased abundance of Manganese] which results in decreased glutathione transferase activity], in Hippocampus (PMID 30844427)
- Ethanol results in decreased glutathione transferase activity, in Liver (PMID 28442378, 35156864)
- Ethanol results in decreased glutathione transferase activity, in Hippocampus (PMID 30844427)
- Ethanol results in decreased glutathione transferase activity, in Cerebellar Cortex, Subcellular Fractions (PMID 33314588)
- Ethanol results in decreased glutathione transferase activity, in Microsomes, Liver (PMID 19788401)
- [Ethanol results in increased negative regulation of transferase activity] which results in decreased glutathione transferase activity, in Liver (PMID 32151596)
- [manganese chloride results in increased abundance of Manganese] promotes the reaction [Ethanol results in decreased glutathione transferase activity], in Hippocampus (PMID 30844427)
- myricetin inhibits the reaction [Ethanol results in decreased glutathione transferase activity], in Liver (PMID 35156864)
- [Niacinamide co-treated with Resveratrol] inhibits the reaction [[Aflatoxin B1 co-treated with Ethanol] results in decreased glutathione transferase activity], in Liver (PMID 32894639)
- p-coumaric acid inhibits the reaction [[Ethanol results in increased negative regulation of transferase activity] which results in decreased glutathione transferase activity], in Liver (PMID 32151596)
- Resveratrol inhibits the reaction [[Aflatoxin B1 co-treated with Ethanol] results in decreased glutathione transferase activity], in Liver (PMID 32894639)
- sanguinarine promotes the reaction [Ethanol results in decreased glutathione transferase activity], in Microsomes, Liver (PMID 19788401)
- zingerone inhibits the reaction [Ethanol results in decreased glutathione transferase activity], in Liver (PMID 28442378)
- Ethanol results in increased glycogen granule, in Fetus, Liver, Parenchymal Tissue, Cytoplasm (PMID 34470993)
- [Carbon Tetrachloride co-treated with Ethanol] results in increased glycosaminoglycan metabolic process, in Liver (PMID 30543783)
- [[Carbon Tetrachloride co-treated with Ethanol] results in increased glycosaminoglycan metabolic process] which results in increased secretion of Hyaluronic Acid, in Serum (PMID 30543783)
- methyl ferulate inhibits the reaction [[Carbon Tetrachloride co-treated with Ethanol] results in increased glycosaminoglycan metabolic process], in Liver (PMID 30543783)
- methyl ferulate inhibits the reaction [[[Carbon Tetrachloride co-treated with Ethanol] results in increased glycosaminoglycan metabolic process] which results in increased secretion of Hyaluronic Acid], in Serum (PMID 30543783)
- Ethanol inhibits the reaction [Streptozocin affects heart process], in Heart Ventricles (PMID 23500772)
- Ethanol affects heterocycle metabolic process, in Serum (PMID 38341112)
- [Ethanol affects heterocycle metabolic process] which results in increased abundance of benzothiazole, in Serum (PMID 38341112)
- wuji wan formula inhibits the reaction [[Ethanol affects heterocycle metabolic process] which results in increased abundance of benzothiazole], in Serum (PMID 38341112)
- Ethanol results in increased high-density lipoprotein particle clearance, in Plasma (PMID 28442378)
- zingerone inhibits the reaction [Ethanol results in increased high-density lipoprotein particle clearance], in Plasma (PMID 28442378)
- Ethanol results in increased high voltage-gated calcium channel activity, in CA1 Region, Hippocampal, Neurons (PMID 27905406)
- Nifedipine inhibits the reaction [Ethanol results in increased high voltage-gated calcium channel activity], in CA1 Region, Hippocampal, Neurons (PMID 27905406)
- 4-(4-((5-(4,5-dimethyl-2-nitrophenyl)-2-furanyl)methylene)-4,5-dihydro-3-methyl-5-oxo-1H-pyrazol-1-yl)benzoic acid inhibits the reaction [Ethanol results in increased histone H3-K27 acetylation], in Bone Marrow, Stem Cells (PMID 31887396)
- EGR1 protein affects the reaction [Ethanol results in increased histone H3-K27 acetylation], in Bone Marrow, Stem Cells (PMID 31887396)
- Ethanol results in increased histone H3-K27 acetylation, in Fetus, Bone and Bones (PMID 31887396)
- Ethanol results in increased histone H3-K27 acetylation, in Bone and Bones (PMID 31887396)
- Ethanol results in increased histone H3-K27 acetylation, in Bone Marrow, Stem Cells (PMID 31887396)
- 4-(4-((5-(4,5-dimethyl-2-nitrophenyl)-2-furanyl)methylene)-4,5-dihydro-3-methyl-5-oxo-1H-pyrazol-1-yl)benzoic acid inhibits the reaction [Ethanol results in increased histone H3-K9 acetylation], in Bone Marrow, Stem Cells (PMID 31887396)
- EGR1 protein affects the reaction [Ethanol results in increased histone H3-K9 acetylation], in Bone Marrow, Stem Cells (PMID 31887396)
- Ethanol results in increased histone H3-K9 acetylation, in Fetus, Bone and Bones (PMID 31887396)
- Ethanol results in increased histone H3-K9 acetylation, in Bone and Bones (PMID 31887396)
- Ethanol results in increased histone H3-K9 acetylation, in Bone Marrow, Stem Cells (PMID 31887396)
- Ethanol promotes the reaction [[manganese chloride results in increased abundance of Manganese] which results in increased hydrogen peroxide biosynthetic process], in Hippocampus (PMID 30844427)
- Ethanol results in increased hydrogen peroxide biosynthetic process, in Hippocampus (PMID 30844427)
- [manganese chloride results in increased abundance of Manganese] promotes the reaction [Ethanol results in increased hydrogen peroxide biosynthetic process], in Hippocampus (PMID 30844427)
- Ethanol affects hydrogen peroxide metabolic process, in Hepatocytes, Intracellular Space (PMID 22486562)
- Ethanol affects hydrogen peroxide metabolic process, in Cerebellar Cortex, Subcellular Fractions (PMID 33314588)
- [Ethanol affects hydrogen peroxide metabolic process] which results in increased abundance of Hydrogen Peroxide, in Hepatocytes, Intracellular Space (PMID 22486562)
- [Ethanol affects hydrogen peroxide metabolic process] which results in increased abundance of Hydrogen Peroxide, in Cerebellar Cortex, Subcellular Fractions (PMID 33314588)
- Ethanol results in increased inflammatory response, in Dentate Gyrus (PMID 34547370)
- [Ethanol co-treated with Dietary Fats] affects insulin-like growth factor receptor signaling pathway, in Liver (PMID 24275070)
- Cannabidiol inhibits the reaction [Ethanol results in increased inter-male aggressive behavior] (PMID 34662589)
- Ethanol results in increased inter-male aggressive behavior (PMID 34662589)
- [Aflatoxin B1 co-treated with Ethanol] results in increased lactate dehydrogenase activity, in Liver (PMID 35608386)
- Ethanol results in increased lactate dehydrogenase activity, in Serum (PMID 35156864)
- Ethanol results in increased lactate dehydrogenase activity, in Liver (PMID 35608386)
- myricetin inhibits the reaction [Ethanol results in increased lactate dehydrogenase activity], in Serum (PMID 35156864)
- Sildenafil Citrate inhibits the reaction [[Aflatoxin B1 co-treated with Ethanol] results in increased lactate dehydrogenase activity], in Liver (PMID 35608386)
- Tadalafil inhibits the reaction [[Aflatoxin B1 co-treated with Ethanol] results in increased lactate dehydrogenase activity], in Liver (PMID 35608386)
- [Aflatoxin B1 co-treated with Ethanol] affects lactate metabolic process, in Liver (PMID 35608386)
- [[Aflatoxin B1 co-treated with Ethanol] affects lactate metabolic process] which results in increased abundance of Lactic Acid, in Liver (PMID 35608386)
- Ethanol affects lactate metabolic process, in Liver (PMID 35608386)
- [Ethanol affects lactate metabolic process] which results in increased abundance of Lactic Acid, in Liver (PMID 35608386)
- Sildenafil Citrate inhibits the reaction [[[Aflatoxin B1 co-treated with Ethanol] affects lactate metabolic process] which results in increased abundance of Lactic Acid], in Liver (PMID 35608386)
- Tadalafil inhibits the reaction [[[Aflatoxin B1 co-treated with Ethanol] affects lactate metabolic process] which results in increased abundance of Lactic Acid], in Liver (PMID 35608386)
- epigallocatechin gallate inhibits the reaction [[Ethanol affects L-ascorbic acid metabolic process] which results in decreased abundance of Ascorbic Acid], in Liver (PMID 20020850)
- epigallocatechin gallate inhibits the reaction [[Ethanol affects L-ascorbic acid metabolic process] which results in decreased abundance of Ascorbic Acid], in Plasma (PMID 20020850)
- Ethanol affects L-ascorbic acid metabolic process, in Liver (PMID 20020850)
- Ethanol affects L-ascorbic acid metabolic process, in Plasma (PMID 20020850)
- [Ethanol affects L-ascorbic acid metabolic process] which results in decreased abundance of Ascorbic Acid, in Liver (PMID 20020850)
- [Ethanol affects L-ascorbic acid metabolic process] which results in decreased abundance of Ascorbic Acid, in Plasma (PMID 20020850)
- Acetylcysteine inhibits the reaction [Ethanol results in increased L-aspartate:2-oxoglutarate aminotransferase activity], in Liver, Cell Line (PMID 29704510)
- Ethanol results in increased L-aspartate:2-oxoglutarate aminotransferase activity, in Serum (PMID 27989594, 29085585, 29704510)
- myricetin inhibits the reaction [Ethanol results in increased L-aspartate:2-oxoglutarate aminotransferase activity], in Serum (PMID 35156864)
- salvianolic acid B inhibits the reaction [Ethanol results in increased L-aspartate:2-oxoglutarate aminotransferase activity], in Serum (PMID 27989594)
- STIM1 protein affects the reaction [Ethanol results in increased L-aspartate:2-oxoglutarate aminotransferase activity], in Serum (PMID 29704510)
- thymoquinone inhibits the reaction [Ethanol results in increased L-aspartate:2-oxoglutarate aminotransferase activity], in Serum (PMID 29085585)
- acetovanillone inhibits the reaction [Ethanol results in increased leukocyte migration involved in inflammatory response], in Stomach (PMID 26522475)
- beta-patchoulene analog inhibits the reaction [Ethanol results in increased leukocyte migration involved in inflammatory response], in Stomach (PMID 29339218)
- diallyl disulfide inhibits the reaction [Ethanol results in increased leukocyte migration involved in inflammatory response], in Stomach (PMID 24972622)
- Ethanol results in increased leukocyte migration involved in inflammatory response, in Stomach (PMID 24972622, 26522475, 29339218)
- Ethanol results in increased leukocyte migration involved in inflammatory response, in Stomach, Epithelial Cells (PMID 22257724)
- Ethanol results in increased leukocyte migration involved in inflammatory response, in Liver (PMID 27989594, 29704510, 35156864)
- Famotidine inhibits the reaction [Ethanol results in increased leukocyte migration involved in inflammatory response], in Stomach, Mitochondrial Membranes (PMID 22257724)
- Lansoprazole inhibits the reaction [Ethanol results in increased leukocyte migration involved in inflammatory response], in Stomach (PMID 29339218)
- myricetin inhibits the reaction [Ethanol results in increased leukocyte migration involved in inflammatory response], in Liver (PMID 35156864)
- Omeprazole inhibits the reaction [Ethanol results in increased leukocyte migration involved in inflammatory response], in Stomach (PMID 38341112)
- [Quercetin co-treated with Polylactic Acid-Polyglycolic Acid Copolymer] inhibits the reaction [Ethanol results in increased leukocyte migration involved in inflammatory response], in Stomach, Epithelial Cells (PMID 22257724)
- [Quercetin co-treated with Polylactic Acid-Polyglycolic Acid Copolymer] inhibits the reaction [Ethanol results in increased leukocyte migration involved in inflammatory response], in Stomach, Mitochondrial Membranes (PMID 22257724)
- Quercetin inhibits the reaction [Ethanol results in increased leukocyte migration involved in inflammatory response], in Stomach, Mitochondrial Membranes (PMID 22257724)
- salvianolic acid B inhibits the reaction [Ethanol results in increased leukocyte migration involved in inflammatory response], in Liver (PMID 27989594)
- STIM1 protein affects the reaction [Ethanol results in increased leukocyte migration involved in inflammatory response], in Liver, Hepatocytes (PMID 29704510)
- wuji wan formula inhibits the reaction [Ethanol results in increased leukocyte migration involved in inflammatory response], in Stomach (PMID 38341112)
- Ethanol affects limb development, in Femur (PMID 36174738)
- Ethanol affects limb development, in Tibia (PMID 36174738)
- [Ethanol co-treated with Dietary Fats] affects lipid biosynthetic process, in Liver (PMID 24275070)
- Ethanol results in increased lipid biosynthetic process, in Liver (PMID 27989594, 28442378)
- Ethanol results in increased lipid biosynthetic process, in Liver, Hepatocytes (PMID 29704510)
- salvianolic acid B inhibits the reaction [Ethanol results in increased lipid biosynthetic process], in Liver (PMID 27989594)
- STIM1 protein affects the reaction [Ethanol results in increased lipid biosynthetic process], in Liver, Hepatocytes (PMID 29704510)
- zingerone inhibits the reaction [Ethanol results in increased lipid biosynthetic process], in Liver (PMID 28442378)
- [Aflatoxin B1 co-treated with Ethanol] affects lipid catabolic process, in Liver (PMID 32894639)
- [[Aflatoxin B1 co-treated with Ethanol] affects lipid catabolic process] which results in increased abundance of Malondialdehyde, in Liver (PMID 32894639)
- apple polyphenol extract inhibits the reaction [[Ethanol affects lipid catabolic process] which results in increased abundance of Malondialdehyde], in Hippocampus (PMID 32360496)
- Arbutin inhibits the reaction [[Ethanol affects lipid catabolic process] which results in increased abundance of Lipid Peroxides], in Liver (PMID 34346143)
- Artesunate inhibits the reaction [Ethanol results in increased lipid catabolic process], in Stomach (PMID 27474069)
- beta-patchoulene analog inhibits the reaction [Ethanol results in increased lipid catabolic process], in Stomach (PMID 29339218)
- Bilirubin affects the reaction [Ethanol results in increased lipid catabolic process], in Hepatocytes, Cells, Cultured (PMID 23265624)
- caffeic acid inhibits the reaction [[Ethanol affects lipid catabolic process] which results in increased abundance of Malondialdehyde], in Stomach (PMID 33301711)
- chebulagic acid inhibits the reaction [Ethanol results in increased lipid catabolic process], in Stomach (PMID 28963034)
- crocin inhibits the reaction [Ethanol results in increased lipid catabolic process], in Stomach, Mucous Membrane (PMID 25637687)
- Ethanol affects lipid catabolic process, in Hippocampus (PMID 32360496)
- Ethanol affects lipid catabolic process, in Hepatocytes, Intracellular Space (PMID 22486562)
- Ethanol affects lipid catabolic process, in Hepatocytes, Extracellular Space (PMID 22486562)
- Ethanol affects lipid catabolic process, in Stomach (PMID 33301711)
- Ethanol affects lipid catabolic process, in Cerebellar Cortex, Subcellular Fractions (PMID 33314588)
- Ethanol affects lipid catabolic process, in Liver (PMID 32894639, 34346143)
- Ethanol affects lipid catabolic process, in Serum (PMID 33645892)
- [Ethanol affects lipid catabolic process] which results in increased abundance of Lipid Peroxides, in Cerebellar Cortex, Subcellular Fractions (PMID 33314588)
- [Ethanol affects lipid catabolic process] which results in increased abundance of Lipid Peroxides, in Liver (PMID 34346143)
- [Ethanol affects lipid catabolic process] which results in increased abundance of Malondialdehyde, in Hippocampus (PMID 32360496)
- [Ethanol affects lipid catabolic process] which results in increased abundance of Malondialdehyde, in Stomach (PMID 33301711)
